Type: protein
Organism: Homo sapiens

Curated causal relations that act on it:
GCM2 (Chorion-specific transcription factor GCMb) increases the expression of [this protein] by transcriptional regulation (indirect).
  Evidence (PMID 18712808; Homo sapiens, parathyroid hormone secreting cell, ovary): we show that both promoters (P1 and P2) of the calcium-sensing receptor ([this protein]) gene, a differentiation marker for the parathyroid gland, are transactivated by wild-type GCM2.

PRKCA (Protein kinase C alpha type) down-regulates [this protein] by phosphorylation at Thr888 (FKVAARAtLRRSNVS).
  Evidence (PMID 21135065; Homo sapiens): [this protein](t888) is a protein kinase c (pkc) phosphorylation site in the receptor's intracellular domain that has previously been identified as a critical negative regulator of [this protein] downstream signaling in vitro, thus, [this protein](t888) represents a functionally important, inhibitory phosphorylation site that contributes to the control of pth secretion.

PRKCB (Protein kinase C beta type) down-regulates the activity of [this protein] by phosphorylation at Thr888 (FKVAARAtLRRSNVS).
  Evidence (PMID 12356761; Homo sapiens, HEK-293 cell): Expression of a mutant CaR in which the major PKC phosphorylation site is altered by substitution of alanine for threonine (T888A) eliminated oscillatory behavior, producing [Ca(2+)](i) responses almost identical to those produced by the wild type CaR exposed to PKC inhibitors. These results support a model in which phosphorylation of the CaR at the inhibitory threonine 888 by PKC provides the negative feedback needed to cause [Ca(2+)](i) oscillations mediated by this receptor.

RNF19A (E3 ubiquitin-protein ligase RNF19A) destabilizes [this protein] by ubiquitination.
  Evidence (PMID 16513638; Homo sapiens, HEK-293 cell): Coexpression with dorfin decreased the amount of total CaR protein and increased CaR ubiquitination, whereas a dominant negative fragment of dorfin had opposite effects. dorfin-mediated proteasomal degradation of immature CaR occurs from the endoplasmic reticulum. Because endogenous CaR in Madin-Darby canine kidney cells is also subject to degradation from the endoplasmic reticulum, dorfin-mediated ubiquitination may contribute to a general mechanism for CaR quality control during biosynthesis.

Regulated entity: CASR
Identifier: P41180
Protein name: Extracellular calcium-sensing receptor